Ortholog: PTS system, D-glucosamine-specific IIB component
KEGG ortholog K02764
Symbol: PTS-Dgl-EIIB, gamP
EC: 2.7.1.69

Pathways
Amino sugar and nucleotide sugar metabolism
Phosphotransferase system (PTS)

Functional classification
KEGG pathway modules > Structural complex > Environmental information processing > Phosphotransferase system (PTS) > M00282  PTS system, D-glucosamine-specific II component
Enzymes > 2. Transferases > 2.7  Transferring phosphorus-containing groups > 2.7.1  Phosphotransferases with an alcohol group as acceptor > 2.7.1.69  protein-Npi-phosphohistidine---sugar phosphotransferase
Transporters > Phosphotransferase System (PTS) > Enzyme II > D-Glucosamine-specific II component

Cross-references
COG:
GO:
